MNXR135322: Phosphatidyl-myo-inositol-4,5-bisphosphate 4-phosphohydrolase

Reaction: Phosphatidylinositol-4,5-bisphosphate + H2O = phosphatidylinositol 4-phosphate + phosphate
Not balanced or not checked.
Compounds:
- Phosphatidylinositol-4,5-bisphosphate (MNXM732420; seedM:cpd12582), C11H14O19P3*2, charge -5, SMILES [*]C(=O)OC[C@H](COP(=O)([O-])O[C@@H]1[C@H](O)[C@H](O)[C@@H](OP(=O)([O-])[O-])[C@H](OP(=O)([O-])[O-])[C@H]1O)OC([*])=O
- H2O (WATER; mnx:WATER), H2O, charge 0, SMILES [H]O[H]
- phosphatidylinositol 4-phosphate (MNXM95573; chebi:37530)
- phosphate (MNXM9; chebi:43474), HO4P, charge -2, SMILES [H]OP(=O)([O-])[O-]
EC numbers: 3.1.3.36 (phosphoinositide 5-phosphatase)

The same reaction in each source database:
- ModelSEED rxn06682 (Phosphatidyl-myo-inositol-4,5-bisphosphate 4-phosphohydrolase; Phosphatidylinositol 4,5-bisphosphate 5-phosphatase; Phosphatidylinositol-bisphosphatase; R04404): H2O + Phosphatidylinositol-4,5-bisphosphate = Phosphate + Phosphatidylinositol 4-phosphate
- ModelSEED rxn32153 (Phosphatidylinositol-bisphosphatase; Phosphatidyl-myo-inositol-4,5-bisphosphate 4-phosphohydrolase; Phosphatidylinositol 4,5-bisphosphate 5-phosphatase; rxn515_g): H2O + Phosphatidylinositol-4,5-bisphosphate = Phosphate + Phosphatidylinositol 4-phosphate
